sophorose
Mus musculus, Comparative Toxicogenomics Database, MeSH C003328

Effects on cell and tissue processes:
- [bisphenol A affects disaccharide metabolic process] which results in decreased abundance of sophorose, in Placenta (PMID 32071231)
